RHEA:43976: hexadecanoate + NADPH + O2 + H(+) = 14-hydroxyhexadecanoate + NADP(+) + H2O

Participants:
- hexadecanoate: CHEBI:7896; formula C16H31O2, charge -1; SMILES CCCCCCCCCCCCCCCC(=O)[O-]
- NADPH [NADPH(4−)]: CHEBI:57783; formula C21H26N7O17P3, charge -4; SMILES NC(=O)C1=CN([C@@H]2O[C@H](COP(=O)([O-])OP(=O)([O-])OC[C@H]3O[C@@H](n4cnc5c(N)ncnc54)[C@H](OP(=O)([O-])[O-])[C@@H]3O)[C@@H](O)[C@H]2O)C=CC1
- O2 [dioxygen]: CHEBI:15379; formula O2, charge 0; SMILES O=O
- H(+) [hydron]: CHEBI:15378; formula H, charge 1; SMILES [H+]
- 14-hydroxyhexadecanoate [14-hydroxypalmitate]: CHEBI:83938; formula C16H31O3, charge -1; SMILES CCC(O)CCCCCCCCCCCCC(=O)[O-]
- NADP(+) [NADP(3−)]: CHEBI:58349; formula C21H25N7O17P3, charge -3; SMILES NC(=O)c1ccc[n+]([C@@H]2O[C@H](COP(=O)([O-])OP(=O)([O-])OC[C@H]3O[C@@H](n4cnc5c(N)ncnc54)[C@H](OP(=O)([O-])[O-])[C@@H]3O)[C@@H](O)[C@H]2O)c1
- H2O [water]: CHEBI:15377; formula H2O, charge 0; SMILES O
Reaction SMILES (left to right): CCCCCCCCCCCCCCCC(=O)[O-].NC(=O)C1=CN([C@@H]2O[C@H](COP(=O)([O-])OP(=O)([O-])OC[C@H]3O[C@@H](N4C=NC5=C4N=CN=C5N)[C@H](OP(=O)([O-])[O-])[C@@H]3O)[C@@H](O)[C@H]2O)C=CC1.O=O.[H+]>>CCC(O)CCCCCCCCCCCCC(=O)[O-].NC(=O)C1=CC=C[N+]([C@@H]2O[C@H](COP(=O)([O-])OP(=O)([O-])OC[C@H]3O[C@@H](N4C=NC5=C4N=CN=C5N)[C@H](OP(=O)([O-])[O-])[C@@H]3O)[C@@H](O)[C@H]2O)=C1.[H]O[H]
Status: approved, chemically balanced.

Literature: PMID:19933331
